Alpha-D-ribose 1-methylphosphonate 5-triphosphate synthase subunit PhnI (phnI, b4099, UniProt P16687)

Organism: Escherichia coli K-12 MG1655
EC: 2.7.8.37
General function: organic phosphonate catabolic process
Specific function: Together with PhnG, PhnH and PhnL is required for the transfer of the ribose triphosphate moiety from ATP to methyl phosphonate. PhnI alone has nucleosidase activity, catalyzing the hydrolysis of ATP or GTP forming alpha-D-ribose 5-triphosphate and adenine or guanine, respectively.

Pathways:
methylphosphonate degradation I (PW002065); Phosphonate and phosphinate metabolism (ec00440)

Metabolites:
Adenine; Adenosine triphosphate; alpha-D-Ribose 1-methylphosphonate 5-triphosphate; Methylphosphonate

Gene Ontology:
Function: organic phosphonate catabolic process; transferase activity